ribose-5-phosphate
Rattus norvegicus, Comparative Toxicogenomics Database, MeSH C031626

Effects on cell and tissue processes:
- [Indomethacin affects D-ribose metabolic process] which results in decreased abundance of ribose-5-phosphate, in Urine (PMID 36868495)
- [colistinmethanesulfonic acid affects ribose phosphate metabolic process] which results in increased abundance of ribose-5-phosphate, in Liver (PMID 35189178)
